Drug: Sotagliflozin (USAN/INN)
KEGG drug D10669
Also called: Inpefa (TN)

[Properties]
- Formula: C21H25ClO5S
- Exact mass: 424.1111
- Mol weight: 424.94

[Efficacy]
- SGLT inhibitor

[Targets]
- SLC5A1 (SGLT1)
- SLC5A2 (SGLT2)

[Pathways of the targets]
- Carbohydrate digestion and absorption (hsa04973)
- Bile secretion (hsa04976)
- Mineral absorption (hsa04978)

[Metabolism]
- Enzyme: UGT1A9; CYP3A4

[Class]
- Antidiabetic agent
- DG02044  Hypoglycemic agent
- DG01794  SGLT2 inhibitor
- Metabolizing enzyme substrate
- DG01633  CYP3A/CYP3A4 substrate
- DG02913  CYP3A4 substrate
- DG02924  UGT substrate
- DG03188  UGT1A9 substrate

[Classification]
- Anatomical Therapeutic Chemical (ATC) classification > A ALIMENTARY TRACT AND METABOLISM > A10 DRUGS USED IN DIABETES > A10B BLOOD GLUCOSE LOWERING DRUGS, EXCL. INSULINS > A10BK Sodium-glucose co-transporter 2 (SGLT2) inhibitors > A10BK06 Sotagliflozin
- USP drug classification > Cardiovascular Agents > Sodium-Glucose Co-transporter 2 (SGLT2) Inhibitors > Sotagliflozin
- Drug groups > Antidiabetic agent > DG02044  Hypoglycemic agent > DG01794  SGLT2 inhibitor
- Drug groups > Metabolizing enzyme substrate > DG01633  CYP3A/CYP3A4 substrate > DG02913  CYP3A4 substrate
- Drug groups > Metabolizing enzyme substrate > DG02924  UGT substrate > DG03188  UGT1A9 substrate
- Drug classes > Antidiabetic agent > DG01794  SGLT2 inhibitor
- Drug classes > Antidiabetic agent > DG02044  Hypoglycemic agent
- Target-based classification of drugs > Transporters > Solute carrier family > SLC5 > SLC5A1 (SGLT1)
- Target-based classification of drugs > Transporters > Solute carrier family > SLC5 > SLC5A2 (SGLT2)
- New drug approvals in the USA [br08319.html] > New molecular entities and new therapeutic biological products
- New drug approvals in Europe [br08329.html] > European public assessment reports (EPAR) authorised medicine
- New drug approvals in the USA, Europe and Japan [br08328.html] > Approval dates by FDA, EMA and PMDA
- Drug metabolizing enzymes and transporters [br08309.html] > Drug metabolizing enzymes

[Comment]
- Phlorizin derivative
- Treatment of heart failure
- ATC code: A10BK06
- Product: D10669<US>

[Cross-references]
- CAS: 1018899-04-1
- PubChem: 254741630
- PDB-CCD: LFL[PDBj]
